Fe-enterobactin
KEGG compound C06230
Also called: Fe-enterochlin

[Properties]
* Formula: C30H21N3O15. Fe
* Exact mass: 719.0322
* Mol weight: 719.34

[Pathways]
* ABC transporters (map02010)
* Two-component system (map02020)

[Comment]
* Enterochelin

[Cross-references]
* PubChem: 8473
* ChEBI: 28199
